Coenzyme A biosynthesis in Thermoanaerobacter pseudethanolicus (strain ATCC 33223 / 39E) (Clostridium thermohydrosulfuricum)

Class: Cofactor biosynthesis

Sub-pathway: CoA from (R)-pantothenate
Step 1 of 5: Type III pantothenate kinase, gene coaX (Teth39_0309), UniProt B0KC42, EC 2.7.1.33
  (R)-pantothenate + ATP = (R)-4'-phosphopantothenate + ADP + H(+) [RHEA:16373]
  Cofactors: NH4(+), K(+)
  Location: Cytoplasm
  Function: Catalyzes the phosphorylation of pantothenate (Pan), the first step in CoA biosynthesis.
  Evidence for the pathway: by sequence model
Step 4 of 5: Phosphopantetheine adenylyltransferase, gene coaD (Teth39_1300), UniProt B0K9Z1, EC 2.7.7.3
  (R)-4'-phosphopantetheine + ATP + H(+) = 3'-dephospho-CoA + diphosphate [RHEA:19801]
  Cofactors: Mg(2+)
  Location: Cytoplasm
  Evidence for the pathway: by sequence model
